Neurosporaxanthin (cpd05514) in ModelSEED biochemistry

formula C35H45O2, charge -1, mass 563.0; SMILES CC1=C(/C=C/C(C)=C/C=C/C(C)=C/C=C/C=C(C)/C=C/C=C(C)/C=C/C=C(\C)C(=O)[O-])C(C)(C)CCC1; InChIKey UGJYMKZYSUMAKJ-ZGMBEONKSA-M

Synonyms: (2E,4E,6E,8E,10E,12E,14E,16E,18E,20E)-2,6,10,15,19-pentamethyl-21-(2,6,6-trimethylcyclohex-1-en-1-yl)henicosa-2,4,6,8,10,12,14,16,18,20-decaenoate; 4'-apo-beta,psi-caroten-4'-oate; 4'-apo-beta,psi-caroten-4'-oic acid anion; 4'-apo-beta-caroten-4'-oate; 4'-apo-beta-caroten-4'-oic acid anion; all-trans-2,6,10,15,19-pentamethyl-21-(2,6,6-trimethylcyclohex-1-en-1-yl)henicosa-2,4,6,8,10,12,14,16,18,20-decaenoate; all-trans-2,6,10,15,19-pentamethyl-21-(2,6,6-trimethylcyclohex-1-en-1-yl)henicosa-2,4,6,8,10,12,14,16,18,20-decaenoic acid anion; all-trans-Neurosporaxanthin

KEGG C08607; MetaCyc CPD-12930; ChEBI 63069

Formed in:
- H2O + NAD + 4'-Apo-beta,psi-caroten-4'-al => NADH + 2 H+ + Neurosporaxanthin (rxn16625, EC 1.2.1.-, 1.2.1.82)
- apo-4'-lycopenoate => Neurosporaxanthin (rxn22304, EC 2.5.1.-)